P2 purinergic receptor dysregulation in urologic disease
P2 purinergic receptor dysregulation in urologic disease. Janielle P. Maynard, et al. Purinergic Signal. 2022 Jun 10 ;18(3):267-287. PMC9184359, F2

P2 purinergic receptors in normal kidney function and disease. Activation of P2Y2, P2Y4, and P2X4 contributes to blood pressure maintenance. Ischemia and reperfusion result in increased extracellular nucleotides. Activation of P2X4, P2X7, and P2Y14 initiates signaling cascades that promote chemokine induction, renal tubule necrosis and apoptosis, and neutrophil infiltration contributing to acute kidney injury. P2X7 activation contributes to chronic kidney disease pathogenesis via the NLRP3 inflammasome, while P2Y2 is protective against the same disease. P2X7 activation might also affect cystogenesis via the ERK1/2 pathway culminating in polycystic disease, a risk factor for kidney cancer. P2X6 activation increases kidney cancer cell invasiveness via ERK1/2 and MMP9 signaling

Text mining of the figure suggests these Homo sapiens genes: ATP8A2, P2RY2, P2RY4, P2RX4, SLC12A1, BRD2, P2RX7, PRRT2, PRKCA, PRKCB, PRKCD, PRKCE, PRKCG, PRKCH, PRKCI, PRKCQ, PRKCZ, PRKD3, PADI4, CXCL10, CXCL11, CXCL12, CXCL13, CXCL14, CXCL9, PF4, CXCL1, CXCL2, CXCL3, CXCL5, CXCL6, CXCL8, PPBP, NLRP3, P2RY14, MAP2K1, MAP2K2, MAPK3, MAPK1, P2RX6, MMP9, XRCC1, PBRM1
